MNXR184990: reaction in the MetaNetX namespace

Reaction: 2 FERRICYTOCHROME-B5 (MNXM726595) + 1-(9Z,12Z,15Z-octadecatrienoyl)-2-(9Z,12Z-octadecadienoyl)-sn-glycero-3-phosphocholine (MNXM7982) + 2 H2O (WATER) = 2 FERROCYTOCHROME-B5 (MNXM726613) + O2 (MNXM735438) + 1-[(9Z,12Z,15Z)-octadecatrienoyl]-2-[(9Z)-octadecenoyl]-sn-glycero-3-phosphocholine (MNXM9570)
Not balanced or not checked.
Compounds:
- FERRICYTOCHROME-B5 (MNXM726595; seedM:cpd27029), C34H30FeN4O4*, charge -1, SMILES [*][Fe-]123N4C5=CC6=C(C=C)C(C)=C(C=C7C(C)=C(CCC(=O)[O-])C(=[N+]71)[CH+]C1=C(CCC(=O)[O-])C(C)=C(C=C4C(C=C)=C5C)N12)N63
- 1-(9Z,12Z,15Z-octadecatrienoyl)-2-(9Z,12Z-octadecadienoyl)-sn-glycero-3-phosphocholine (MNXM7982; chebi:89439), C44H78NO8P, charge 0, SMILES CC/C=C\C/C=C\C/C=C\CCCCCCCC(=O)OC[C@H](COP(=O)([O-])OCC[N+](C)(C)C)OC(=O)CCCCCCC/C=C\C/C=C\CCCCC
- H2O (WATER; mnx:WATER), H2O, charge 0, SMILES [H]O[H]
- FERROCYTOCHROME-B5 (MNXM726613; seedM:cpd27031), C34H30FeN4O4*, charge -2, SMILES [*][Fe-2]123N4C5=CC6=C(C=C)C(C)=C(C=C7C(C)=C(CCC(=O)[O-])C(=[N+]71)[CH+]C1=C(CCC(=O)[O-])C(C)=C(C=C4C(C=C)=C5C)N12)N63
- O2 (MNXM735438; chebi:15379), O2, charge 0, SMILES O=O
- 1-[(9Z,12Z,15Z)-octadecatrienoyl]-2-[(9Z)-octadecenoyl]-sn-glycero-3-phosphocholine (MNXM9570; chebi:86127), C44H80NO8P, charge 0, SMILES CC/C=C\C/C=C\C/C=C\CCCCCCCC(=O)OC[C@H](COP(=O)([O-])OCC[N+](C)(C)C)OC(=O)CCCCCCC/C=C\CCCCCCCC

The same reaction in each source database:
- ModelSEED rxn43147: O2 + 2 H+ + 1-18:3-2-18:1-phosphatidylcholine + 2 FERROCYTOCHROME-B5 = 2 H2O + 1-18:3-2-18:2-phosphatidylcholine + 2 FERRICYTOCHROME-B5
